# TP53BP1 (tumor protein p53 binding protein 1)

Organism: Homo sapiens
Source: CollecTRI
Content: signed transcription factor to target gene interactions collected from curated and text-mined resources

Activated targets (1):
- BRCA1 (BRCA1 DNA repair associated): TRRUST; PMID 15970701, 21914189
